Equation: a long chain fatty alcohol + a 1-acylglycerone 3-phosphate = a 1-O-alkylglycerone 3-phosphate + a long-chain fatty acid + H(+)
Left side:
- a long chain fatty alcohol [long-chain fatty alcohol]: CHEBI:17135; formula HOR, charge 0; SMILES *O
- a 1-acylglycerone 3-phosphate [1-acylglycerone 3-phosphate(2−)]: CHEBI:57534; formula C4H4O7PR, charge -2; SMILES *C(=O)OCC(=O)COP(=O)([O-])[O-]
Right side:
- a 1-O-alkylglycerone 3-phosphate [1-alkylglycerone 3-phosphate(2−)]: CHEBI:73315; formula C3H4O6PR, charge -2; SMILES *OCC(=O)COP(=O)([O-])[O-]
- a long-chain fatty acid [long-chain fatty acid anion]: CHEBI:57560; formula CO2R, charge -1; SMILES *C(=O)[O-]
- H(+) [hydron]: CHEBI:15378; formula H, charge 1; SMILES [H+]
Reaction SMILES (left to right): *O.*C(=O)OCC(=O)COP(=O)([O-])[O-]>>*OCC(=O)COP(=O)([O-])[O-].*C(=O)[O-].[H+]
Status: approved, chemically balanced.
General form of 1 reaction(s):
- 1-hexadecanoylglycerone 3-phosphate + hexadecan-1-ol = 1-O-hexadecylglycerone 3-phosphate + hexadecanoate + H(+) (RHEA:40659)

Enzymes curated in Swiss-Prot (8 proteins, 8 organisms):
- Cavia porcellus (Guinea pig): AGPS (P97275; physiological direction left-to-right; experimental; PMID:10692424, PMID:23112191, PMID:8399344, PMID:9989261)
- Dictyostelium discoideum (Social amoeba): eapA (O96759; experimental; PMID:17562315)
- Homo sapiens (Human): AGPS (O00116; physiological direction left-to-right; experimental; PMID:8399344, PMID:9553082)
- Mus musculus (Mouse): Agps (Q8C0I1; physiological direction left-to-right; experimental; PMID:6833249)
- Rattus norvegicus (Rat): Agps (Q9EQR2; physiological direction left-to-right; experimental; PMID:2340111, PMID:8399344)
- Caenorhabditis elegans: ads-1 (O45218)
- Drosophila melanogaster (Fruit fly): Agps (Q9V778; by sequence model)
- Trypanosoma brucei brucei: (O97157)

Literature: PMID:10692424, PMID:6833249, PMID:9553082, PMID:8399344, PMID:9989261

Enzyme classification: EC 2.5.1.26, alkylglycerone-phosphate synthase
Gene Ontology function: GO:0008609 alkylglycerone-phosphate synthase activity
Cross-references: MetaCyc ALKYLGLYCERONE-PHOSPHATE-SYNTHASE-RXN; KEGG R04311
Rhea entry RHEA:36171.
